# Sulbenox (USAN/INN)
KEGG drug D05943

## Properties
- Formula: C9H10N2O2S
- Exact mass: 210.0463
- Mol weight: 210.26

## Efficacy
- Growth stimulant (veterinary)

## Cross-references
- CAS: 58095-31-1
- PubChem: 47207601
- LigandBox: D05943
- J-GLOBAL: J14.632C
